Organism: Plasmodium falciparum 3D7
Source: Malaria Parasite Metabolic Pathways (MPMP)

Roles in the map and the genes that fill them:
- PF3D7_1138900
- PF3D7_0832400: PIR protein stevor
- PF3D7_1369800
- PF3D7_0100800
- PF3D7_1006100: CCR4-NOT transcription complex subunit 5, putative
- PF3D7_1340800
- PF3D7_1418500
- PF3D7_1100600
- PF3D7_0410200
- PF3D7_0527800
- PF3D7_0532500
- PF3D7_1371500: probable protein, unknown function
- PF3D7_1000500: rifin PIR protein
- PF3D7_0514400
- PF3D7_0732400: PIR protein rifin
- PF3D7_0411500
- PF3D7_1132300: nucleic acid binding protein, putative
- PF3D7_0200900
- PF3D7_0731700: Plasmodium exported protein (hyp9), unknown function
- PF3D7_0831300: gametocyte exported protein 13 Plasmodium exported protein, unknown function
- PF3D7_1320900: RNA-binding protein, putative
- PF3D7_0906800
- PF3D7_1203200: signal recognition particle subunit SRP14
- PF3D7_0606900: glutaredoxin-like protein
- PF3D7_0702800
- PF3D7_0902200: serine/threonine protein kinase, FIKK family
- PF3D7_0730600
- PF3D7_0312700
- PF3D7_0211000: ncRNA
- PF3D7_1010300: succinate dehydrogenase subunit 4, putative
- PF3D7_0713100: Pfmc-2TM Maurer's cleft two transmembrane protein
- PF3D7_1477200: Plasmodium exported protein (hyp15), unknown function
- PF3D7_0410100
- PF3D7_0413300: rifin
- PF3D7_1356700: DnaJ protein, putative
- PF3D7_1101400
- PF3D7_0620800
- PF3D7_0730700
- PF3D7_1143200: DnaJ protein, putative
- PF3D7_0314400: serine/threonine protein phosphatase 6, putative
- PF3D7_1413800: diphthamide biosynthesis protein 1, putative
- PF3D7_1125500: small nuclear ribonucleoprotein Sm D1, putative
- PF3D7_1111800: peptidyl-prolyl cis-trans isomerase, putative
- PF3D7_1406300: glycerophosphodiester phosphodiesterase
- PF3D7_0113300
- PF3D7_0306700
- PF3D7_0935700: Plasmodium exported protein, unknown function
- PF3D7_0504600: 2-oxoisovalerate dehydrogenase subunit beta, mitochondrial, putative
- PF3D7_0520300
- PF3D7_0308400
- PF3D7_0503000: 50S ribosomal protein L28, apicoplast, putative
- PF3D7_1363300: 50S ribosomal protein L9, mitochondrial, putative
- PF3D7_0621200: pyridoxine biosynthesis protein PDX1
- PF3D7_1369900
- PF3D7_1010800
- PF3D7_1102700: early transcribed membrane protein 11.1
- PF3D7_0531700
- PF3D7_1028300: rRNA-processing protein EBP2, putative
- PF3D7_0209300
- PF3D7_1031700: protein phosphatase inhibitor 3
- PF3D7_0907800
- PF3D7_1339100
- PF3D7_0902100: serine/threonine protein kinase, FIKK family
- PF3D7_0320400
- PF3D7_1251200: coronin
- PF3D7_0403000
- PF3D7_0318800: triosephosphate isomerase, putative
- PF3D7_1475400: cysteine repeat modular protein 4
- PF3D7_1000300
- PF3D7_0209600
- PF3D7_1252200: chitinase
- PF3D7_0318700: conserved plasmodium protein, unknown function
- PF3D7_1476400
- PF3D7_1114000: dynein light chain Tctex-type, putative
- PF3D7_1030900: ookinete surface protein p28
- PF3D7_0732100
- PF3D7_0221800
- PF3D7_0732300: PIR protein rifin
- PF3D7_1208200: cysteine repeat modular protein 3
- PF3D7_0607100: MYND finger protein, putative
- PF3D7_1216600: cell traversal protein for ookinetes and sporozoites
- PF3D7_0617600: PIR protein stevor
- PF3D7_0700300
- PF3D7_0700800: Pfmc-2TM Maurer's cleft two transmembrane protein
- PF3D7_1301100
- PF3D7_1022700: phospholipid scramblase, plscr
- PF3D7_0601400
- PF3D7_0517800: apicortin
- PF3D7_0510300: stripes inner membrane complex protein, putative
- PF3D7_0906400
- PF3D7_0220900
- PF3D7_1235200: V-type K+-independent H+-translocating inorganic pyrophosphatase, VP2
- PF3D7_0901000: rifin
- PF3D7_0701600: Pfmc-2TM Maurer's cleft two transmembrane protein
- PF3D7_1357300: dynein light chain, putative
- PF3D7_1314800: ubiquitin-like protein, putative
- PF3D7_0818100: zinc finger protein, putative
- PF3D7_1312000: malonyl CoA-acyl carrier protein transacylase precursor
- PF3D7_1475700: tubulin epsilon chain, putative
- PF3D7_1451600: LCCL domain-containing protein
- PF3D7_0927500: dynein light chain, putative
- PF3D7_0823400: alpha/beta hydrolase, putative
- PF3D7_1412000
- PF3D7_1026900: biotin-protein ligase 1
- PF3D7_1479200: Plasmodium exported protein (PHISTa), unknown function
- PF3D7_0819400: perforin-like protein 4
- PF3D7_0617500
- PF3D7_0507200: subtilisin-like protease 3
- PF3D7_1370100
- PF3D7_0201100: Plasmodium exported protein, unknown function, fragment
- PF3D7_0812900: conserved plasmodium protein, unknown function
- PF3D7_0832500: PIR protein rifin
- PF3D7_0812300: sporozoite surface protein 3, putative
- PF3D7_1121400: WD repeat-containing protein, putative
- PF3D7_1101900
- PF3D7_1355400

Pathway name: Artemisinin - effect of drug on gene transcription

Category: Drug > Mode of action
